XF1, probable squalene epoxidase 1 (Arabidopsis thaliana)

Lipid-related gene in the LIPID MAPS Proteome Database (LMP011306). Gene ID 842213. UniProt Q9SM02.

Synonyms: F9K23.3; F9K23_3; SQE1; SQUALENE EPOXIDASE 1; XF1
Alternate names: probable squalene epoxidase 1
EC Number: 1.14.13.132
Summary: Encodes a putative protein that has been speculated, based on sequence similarities, to have squalene monooxygenase activity.
Catalytic Activity: Squalene + NADPH + O(2) = (3S)-2,3-epoxy-2,3- dihydrosqualene + NADP(+) + H(2)O. {ECO:0000269 PubMed:17426032}.
Cofactor: Name=FAD; Xref=ChEBI:CHEBI:57692; Evidence={ECO:0000250};
Disruption Phenotype: Non viable, sterile dwarf plants with short, highly branched roots. {ECO:0000269 PubMed:17426032}.
Function: Catalyzes the first oxygenation step in sterol biosynthesis and is suggested to be one of the rate-limiting enzymes in this pathway. Can produce not only oxidosqualene, but also 2,3:22,23-dioxidosqualene. Main squalene epoxidase in the root. Sqe1 mutants may show defects in membrane lipid rafts, impairing the correct localization of RHD2 NADPH oxidase and the proper polarized production of ROS. {ECO:0000269 PubMed:17426032, ECO:0000269 PubMed:19309460, ECO:0000269 PubMed:19847116}.
Pathway: Terpene metabolism; lanosterol biosynthesis; lanosterol from farnesyl diphosphate: step 2/3.
Similarity: Belongs to the squalene monooxygenase family. {ECO:0000305}.
Subcellular Location: Membrane {ECO:0000305}; Multi-pass membrane protein {ECO:0000305}.
Tissue Specificity: Expressed in seedlings, leaves, stems, inflorescences, sepals, style and siliques. Expressed in expanded cotyledons, root tips and cortical cells of the root elongation zone, but not in root hair cells. In leaves, expressed in most cells, with a very strong expression in stomata. {ECO:0000269 PubMed:17426032, ECO:0000269 PubMed:19309460}.
KEGG pathways: Sesquiterpenoid and triterpenoid biosynthesis; Steroid biosynthesis
Reactome pathways: Activation of gene expression by SREBF (SREBP); Cholesterol biosynthesis
GO function: flavin adenine dinucleotide binding (IEA); squalene monooxygenase activity (IGI)
GO process: response to water deprivation (IMP); sterol biosynthetic process (IMP)
GO component: integral component of membrane (IEA)
Domains: Aromatic-ring hydroxylase-like; Squalene_epoxidase